Possible Homo sapiens genes, matched automatically to the figure's text: SEMA3A, SEMA6D, OSCAR, SIRPB1, NRP1, TRAF6, TAM, SYK, TEC, BTK, 100187907, NFATC1, DCSTAMP

Caption: The nuclear factor of activated T cell (NFAT)c1-centered osteoclastogenic signaling network. Receptor activator of nuclear factor (NF)-κB ligand (RANKL) binds to RANK on osteoclast precursor cells, leading to activating signaling pathways through tumor necrosis factor (TNF) receptor-associated factor (TRAF)6, which includes mitogen-activated protein kinase (MAPK) and NF-κB. Immunoreceptor tyrosine-based activation motif (ITAM) signaling is activated by RANKL mediated by immunoglobulin-like receptors. The NF-κB pathway contributes to the induction and activation of c-Fos and subsequent NFATc1 induction. The NFATc1 activated via Ca2+-signaling is essential for the expression of osteoclast-specific genes.
Paper: Osteoimmunology. Kazuo Okamoto, et al. Cold Spring Harb Perspect Med. 2019 Jan;9(1):a031245. PMC6314075, F2
Pathway figure: Nuclear factor of activated T cell (NFAT)c1-centered osteoclastogenic signaling network
